CDP-diacylglycerol--glycerol-3-phosphate 3-phosphatidyltransferase, mitochondrial (gene PGS1, UniProt Q2KJ28, BMDBP00078) (part 9 of 16)

Organism: Bos taurus

Pathways
Cardiolipin Biosynthesis CL(18:1(11Z)/22:5(4Z,7Z,10Z,13Z,16Z)/22:5(7Z,10Z,13Z,16Z,19Z)/18:1(9Z)) (SMP0078992); Cardiolipin Biosynthesis CL(18:1(11Z)/22:5(4Z,7Z,10Z,13Z,16Z)/22:5(7Z,10Z,13Z,16Z,19Z)/18:2(9Z,12Z)) (SMP0078993); Cardiolipin Biosynthesis CL(18:1(11Z)/22:5(4Z,7Z,10Z,13Z,16Z)/22:5(7Z,10Z,13Z,16Z,19Z)/20:4(5Z,8Z,11Z,14Z)) (SMP0078994); Cardiolipin Biosynthesis CL(18:1(11Z)/22:5(4Z,7Z,10Z,13Z,16Z)/22:5(7Z,10Z,13Z,16Z,19Z)/22:5(4Z,7Z,10Z,13Z,16Z)) (SMP0078995); Cardiolipin Biosynthesis CL(18:1(11Z)/22:5(4Z,7Z,10Z,13Z,16Z)/22:5(7Z,10Z,13Z,16Z,19Z)/22:5(7Z,10Z,13Z,16Z,19Z)) (SMP0078996); Cardiolipin Biosynthesis CL(18:1(11Z)/22:5(4Z,7Z,10Z,13Z,16Z)/22:5(7Z,10Z,13Z,16Z,19Z)/22:6(4Z,7Z,10Z,13Z,16Z,19Z)) (SMP0078997); Cardiolipin Biosynthesis CL(18:1(11Z)/22:5(4Z,7Z,10Z,13Z,16Z)/22:6(4Z,7Z,10Z,13Z,16Z,19Z)/18:1(11Z)) (SMP0078998); Cardiolipin Biosynthesis CL(18:1(11Z)/22:5(4Z,7Z,10Z,13Z,16Z)/22:6(4Z,7Z,10Z,13Z,16Z,19Z)/18:1(9Z)) (SMP0078999); Cardiolipin Biosynthesis CL(18:1(11Z)/22:5(4Z,7Z,10Z,13Z,16Z)/22:6(4Z,7Z,10Z,13Z,16Z,19Z)/22:5(4Z,7Z,10Z,13Z,16Z)) (SMP0079000); Cardiolipin Biosynthesis CL(18:1(11Z)/22:5(4Z,7Z,10Z,13Z,16Z)/22:6(4Z,7Z,10Z,13Z,16Z,19Z)/22:5(7Z,10Z,13Z,16Z,19Z)) (SMP0079001); Cardiolipin Biosynthesis CL(18:1(11Z)/22:5(4Z,7Z,10Z,13Z,16Z)/22:6(4Z,7Z,10Z,13Z,16Z,19Z)/22:6(4Z,7Z,10Z,13Z,16Z,19Z)) (SMP0079002); Cardiolipin Biosynthesis CL(18:1(11Z)/22:5(7Z,10Z,13Z,16Z,19Z)/18:1(11Z)/22:5(7Z,10Z,13Z,16Z,19Z)) (SMP0079003); Cardiolipin Biosynthesis CL(18:1(11Z)/22:5(7Z,10Z,13Z,16Z,19Z)/18:1(11Z)/22:6(4Z,7Z,10Z,13Z,16Z,19Z)) (SMP0079004); Cardiolipin Biosynthesis CL(18:1(11Z)/22:5(7Z,10Z,13Z,16Z,19Z)/18:1(9Z)/16:0) (SMP0079005); Cardiolipin Biosynthesis CL(18:1(11Z)/22:5(7Z,10Z,13Z,16Z,19Z)/18:1(9Z)/16:1(9Z)) (SMP0079006); Cardiolipin Biosynthesis CL(18:1(11Z)/22:5(7Z,10Z,13Z,16Z,19Z)/18:1(9Z)/18:0) (SMP0079007); Cardiolipin Biosynthesis CL(18:1(11Z)/22:5(7Z,10Z,13Z,16Z,19Z)/18:1(9Z)/18:1(11Z)) (SMP0079008); Cardiolipin Biosynthesis CL(18:1(11Z)/22:5(7Z,10Z,13Z,16Z,19Z)/18:1(9Z)/18:1(9Z)) (SMP0079009); Cardiolipin Biosynthesis CL(18:1(11Z)/22:5(7Z,10Z,13Z,16Z,19Z)/18:1(9Z)/18:2(9Z,12Z)) (SMP0079010); Cardiolipin Biosynthesis CL(18:1(11Z)/22:5(7Z,10Z,13Z,16Z,19Z)/18:1(9Z)/20:4(5Z,8Z,11Z,14Z)) (SMP0079011); Cardiolipin Biosynthesis CL(18:1(11Z)/22:5(7Z,10Z,13Z,16Z,19Z)/18:1(9Z)/22:5(4Z,7Z,10Z,13Z,16Z)) (SMP0079012); Cardiolipin Biosynthesis CL(18:1(11Z)/22:5(7Z,10Z,13Z,16Z,19Z)/18:1(9Z)/22:5(7Z,10Z,13Z,16Z,19Z)) (SMP0079013); Cardiolipin Biosynthesis CL(18:1(11Z)/22:5(7Z,10Z,13Z,16Z,19Z)/18:1(9Z)/22:6(4Z,7Z,10Z,13Z,16Z,19Z)) (SMP0079014); Cardiolipin Biosynthesis CL(18:1(11Z)/22:5(7Z,10Z,13Z,16Z,19Z)/18:2(9Z,12Z)/18:1(11Z)) (SMP0079015); Cardiolipin Biosynthesis CL(18:1(11Z)/22:5(7Z,10Z,13Z,16Z,19Z)/18:2(9Z,12Z)/18:1(9Z)) (SMP0079016); Cardiolipin Biosynthesis CL(18:1(11Z)/22:5(7Z,10Z,13Z,16Z,19Z)/18:2(9Z,12Z)/18:2(9Z,12Z)) (SMP0079017); Cardiolipin Biosynthesis CL(18:1(11Z)/22:5(7Z,10Z,13Z,16Z,19Z)/18:2(9Z,12Z)/22:5(4Z,7Z,10Z,13Z,16Z)) (SMP0079018); Cardiolipin Biosynthesis CL(18:1(11Z)/22:5(7Z,10Z,13Z,16Z,19Z)/18:2(9Z,12Z)/22:5(7Z,10Z,13Z,16Z,19Z)) (SMP0079019); Cardiolipin Biosynthesis CL(18:1(11Z)/22:5(7Z,10Z,13Z,16Z,19Z)/20:4(5Z,8Z,11Z,14Z)/18:1(11Z)) (SMP0079020); Cardiolipin Biosynthesis CL(18:1(11Z)/22:5(7Z,10Z,13Z,16Z,19Z)/20:4(5Z,8Z,11Z,14Z)/18:1(9Z)) (SMP0079021); Cardiolipin Biosynthesis CL(18:1(11Z)/22:5(7Z,10Z,13Z,16Z,19Z)/20:4(5Z,8Z,11Z,14Z)/20:4(5Z,8Z,11Z,14Z)) (SMP0079022); Cardiolipin Biosynthesis CL(18:1(11Z)/22:5(7Z,10Z,13Z,16Z,19Z)/20:4(5Z,8Z,11Z,14Z)/22:5(4Z,7Z,10Z,13Z,16Z)) (SMP0079023); Cardiolipin Biosynthesis CL(18:1(11Z)/22:5(7Z,10Z,13Z,16Z,19Z)/20:4(5Z,8Z,11Z,14Z)/22:5(7Z,10Z,13Z,16Z,19Z)) (SMP0079024); Cardiolipin Biosynthesis CL(18:1(11Z)/22:5(7Z,10Z,13Z,16Z,19Z)/22:5(4Z,7Z,10Z,13Z,16Z)/16:0) (SMP0079025); Cardiolipin Biosynthesis CL(18:1(11Z)/22:5(7Z,10Z,13Z,16Z,19Z)/22:5(4Z,7Z,10Z,13Z,16Z)/16:1(9Z)) (SMP0079026); Cardiolipin Biosynthesis CL(18:1(11Z)/22:5(7Z,10Z,13Z,16Z,19Z)/22:5(4Z,7Z,10Z,13Z,16Z)/18:0) (SMP0079027); Cardiolipin Biosynthesis CL(18:1(11Z)/22:5(7Z,10Z,13Z,16Z,19Z)/22:5(4Z,7Z,10Z,13Z,16Z)/18:1(11Z)) (SMP0079028); Cardiolipin Biosynthesis CL(18:1(11Z)/22:5(7Z,10Z,13Z,16Z,19Z)/22:5(4Z,7Z,10Z,13Z,16Z)/18:1(9Z)) (SMP0079029); Cardiolipin Biosynthesis CL(18:1(11Z)/22:5(7Z,10Z,13Z,16Z,19Z)/22:5(4Z,7Z,10Z,13Z,16Z)/18:2(9Z,12Z)) (SMP0079030); Cardiolipin Biosynthesis CL(18:1(11Z)/22:5(7Z,10Z,13Z,16Z,19Z)/22:5(4Z,7Z,10Z,13Z,16Z)/20:4(5Z,8Z,11Z,14Z)) (SMP0079031); Cardiolipin Biosynthesis CL(18:1(11Z)/22:5(7Z,10Z,13Z,16Z,19Z)/22:5(4Z,7Z,10Z,13Z,16Z)/22:5(4Z,7Z,10Z,13Z,16Z)) (SMP0079032); Cardiolipin Biosynthesis CL(18:1(11Z)/22:5(7Z,10Z,13Z,16Z,19Z)/22:5(4Z,7Z,10Z,13Z,16Z)/22:5(7Z,10Z,13Z,16Z,19Z)) (SMP0079033); Cardiolipin Biosynthesis CL(18:1(11Z)/22:5(7Z,10Z,13Z,16Z,19Z)/22:5(4Z,7Z,10Z,13Z,16Z)/22:6(4Z,7Z,10Z,13Z,16Z,19Z)) (SMP0079034); Cardiolipin Biosynthesis CL(18:1(11Z)/22:5(7Z,10Z,13Z,16Z,19Z)/22:5(7Z,10Z,13Z,16Z,19Z)/16:0) (SMP0079035); Cardiolipin Biosynthesis CL(18:1(11Z)/22:5(7Z,10Z,13Z,16Z,19Z)/22:5(7Z,10Z,13Z,16Z,19Z)/16:1(9Z)) (SMP0079036); Cardiolipin Biosynthesis CL(18:1(11Z)/22:5(7Z,10Z,13Z,16Z,19Z)/22:5(7Z,10Z,13Z,16Z,19Z)/18:0) (SMP0079037); Cardiolipin Biosynthesis CL(18:1(11Z)/22:5(7Z,10Z,13Z,16Z,19Z)/22:5(7Z,10Z,13Z,16Z,19Z)/18:1(11Z)) (SMP0079038); Cardiolipin Biosynthesis CL(18:1(11Z)/22:5(7Z,10Z,13Z,16Z,19Z)/22:5(7Z,10Z,13Z,16Z,19Z)/18:1(9Z)) (SMP0079039); Cardiolipin Biosynthesis CL(18:1(11Z)/22:5(7Z,10Z,13Z,16Z,19Z)/22:5(7Z,10Z,13Z,16Z,19Z)/18:2(9Z,12Z)) (SMP0079040); Cardiolipin Biosynthesis CL(18:1(11Z)/22:5(7Z,10Z,13Z,16Z,19Z)/22:5(7Z,10Z,13Z,16Z,19Z)/20:4(5Z,8Z,11Z,14Z)) (SMP0079041); Cardiolipin Biosynthesis CL(18:1(11Z)/22:5(7Z,10Z,13Z,16Z,19Z)/22:5(7Z,10Z,13Z,16Z,19Z)/22:5(4Z,7Z,10Z,13Z,16Z)) (SMP0079042); Cardiolipin Biosynthesis CL(18:1(11Z)/22:5(7Z,10Z,13Z,16Z,19Z)/22:5(7Z,10Z,13Z,16Z,19Z)/22:5(7Z,10Z,13Z,16Z,19Z)) (SMP0079043); Cardiolipin Biosynthesis CL(18:1(11Z)/22:5(7Z,10Z,13Z,16Z,19Z)/22:5(7Z,10Z,13Z,16Z,19Z)/22:6(4Z,7Z,10Z,13Z,16Z,19Z)) (SMP0079044); Cardiolipin Biosynthesis CL(18:1(11Z)/22:5(7Z,10Z,13Z,16Z,19Z)/22:6(4Z,7Z,10Z,13Z,16Z,19Z)/18:1(11Z)) (SMP0079045); Cardiolipin Biosynthesis CL(18:1(11Z)/22:5(7Z,10Z,13Z,16Z,19Z)/22:6(4Z,7Z,10Z,13Z,16Z,19Z)/18:1(9Z)) (SMP0079046); Cardiolipin Biosynthesis CL(18:1(11Z)/22:5(7Z,10Z,13Z,16Z,19Z)/22:6(4Z,7Z,10Z,13Z,16Z,19Z)/22:5(4Z,7Z,10Z,13Z,16Z)) (SMP0079047); Cardiolipin Biosynthesis CL(18:1(11Z)/22:5(7Z,10Z,13Z,16Z,19Z)/22:6(4Z,7Z,10Z,13Z,16Z,19Z)/22:5(7Z,10Z,13Z,16Z,19Z)) (SMP0079048); Cardiolipin Biosynthesis CL(18:1(11Z)/22:5(7Z,10Z,13Z,16Z,19Z)/22:6(4Z,7Z,10Z,13Z,16Z,19Z)/22:6(4Z,7Z,10Z,13Z,16Z,19Z)) (SMP0079049); Cardiolipin Biosynthesis CL(18:1(11Z)/22:6(4Z,7Z,10Z,13Z,16Z,19Z)/18:1(11Z)/22:6(4Z,7Z,10Z,13Z,16Z,19Z)) (SMP0079050); Cardiolipin Biosynthesis CL(18:1(11Z)/22:6(4Z,7Z,10Z,13Z,16Z,19Z)/18:1(9Z)/16:0) (SMP0079051); Cardiolipin Biosynthesis CL(18:1(11Z)/22:6(4Z,7Z,10Z,13Z,16Z,19Z)/18:1(9Z)/16:1(9Z)) (SMP0079052); Cardiolipin Biosynthesis CL(18:1(11Z)/22:6(4Z,7Z,10Z,13Z,16Z,19Z)/18:1(9Z)/18:0) (SMP0079053); Cardiolipin Biosynthesis CL(18:1(11Z)/22:6(4Z,7Z,10Z,13Z,16Z,19Z)/18:1(9Z)/18:1(11Z)) (SMP0079054); Cardiolipin Biosynthesis CL(18:1(11Z)/22:6(4Z,7Z,10Z,13Z,16Z,19Z)/18:1(9Z)/18:1(9Z)) (SMP0079055); Cardiolipin Biosynthesis CL(18:1(11Z)/22:6(4Z,7Z,10Z,13Z,16Z,19Z)/18:1(9Z)/18:2(9Z,12Z)) (SMP0079056); Cardiolipin Biosynthesis CL(18:1(11Z)/22:6(4Z,7Z,10Z,13Z,16Z,19Z)/18:1(9Z)/20:4(5Z,8Z,11Z,14Z)) (SMP0079057); Cardiolipin Biosynthesis CL(18:1(11Z)/22:6(4Z,7Z,10Z,13Z,16Z,19Z)/18:1(9Z)/22:5(4Z,7Z,10Z,13Z,16Z)) (SMP0079058); Cardiolipin Biosynthesis CL(18:1(11Z)/22:6(4Z,7Z,10Z,13Z,16Z,19Z)/18:1(9Z)/22:5(7Z,10Z,13Z,16Z,19Z)) (SMP0079059); Cardiolipin Biosynthesis CL(18:1(11Z)/22:6(4Z,7Z,10Z,13Z,16Z,19Z)/18:1(9Z)/22:6(4Z,7Z,10Z,13Z,16Z,19Z)) (SMP0079060); Cardiolipin Biosynthesis CL(18:1(11Z)/22:6(4Z,7Z,10Z,13Z,16Z,19Z)/18:2(9Z,12Z)/18:1(11Z)) (SMP0079061); Cardiolipin Biosynthesis CL(18:1(11Z)/22:6(4Z,7Z,10Z,13Z,16Z,19Z)/18:2(9Z,12Z)/18:1(9Z)) (SMP0079062); Cardiolipin Biosynthesis CL(18:1(11Z)/22:6(4Z,7Z,10Z,13Z,16Z,19Z)/18:2(9Z,12Z)/18:2(9Z,12Z)) (SMP0079063); Cardiolipin Biosynthesis CL(18:1(11Z)/22:6(4Z,7Z,10Z,13Z,16Z,19Z)/18:2(9Z,12Z)/22:6(4Z,7Z,10Z,13Z,16Z,19Z)) (SMP0079064); Cardiolipin Biosynthesis CL(18:1(11Z)/22:6(4Z,7Z,10Z,13Z,16Z,19Z)/20:4(5Z,8Z,11Z,14Z)/18:1(11Z)) (SMP0079065); Cardiolipin Biosynthesis CL(18:1(11Z)/22:6(4Z,7Z,10Z,13Z,16Z,19Z)/20:4(5Z,8Z,11Z,14Z)/18:1(9Z)) (SMP0079066); Cardiolipin Biosynthesis CL(18:1(11Z)/22:6(4Z,7Z,10Z,13Z,16Z,19Z)/20:4(5Z,8Z,11Z,14Z)/20:4(5Z,8Z,11Z,14Z)) (SMP0079067); Cardiolipin Biosynthesis CL(18:1(11Z)/22:6(4Z,7Z,10Z,13Z,16Z,19Z)/20:4(5Z,8Z,11Z,14Z)/22:6(4Z,7Z,10Z,13Z,16Z,19Z)) (SMP0079068); Cardiolipin Biosynthesis CL(18:1(11Z)/22:6(4Z,7Z,10Z,13Z,16Z,19Z)/22:5(4Z,7Z,10Z,13Z,16Z)/18:1(11Z)) (SMP0079069); Cardiolipin Biosynthesis CL(18:1(11Z)/22:6(4Z,7Z,10Z,13Z,16Z,19Z)/22:5(4Z,7Z,10Z,13Z,16Z)/18:1(9Z)) (SMP0079070); Cardiolipin Biosynthesis CL(18:1(11Z)/22:6(4Z,7Z,10Z,13Z,16Z,19Z)/22:5(4Z,7Z,10Z,13Z,16Z)/22:5(4Z,7Z,10Z,13Z,16Z)) (SMP0079071); Cardiolipin Biosynthesis CL(18:1(11Z)/22:6(4Z,7Z,10Z,13Z,16Z,19Z)/22:5(4Z,7Z,10Z,13Z,16Z)/22:5(7Z,10Z,13Z,16Z,19Z)) (SMP0079072); Cardiolipin Biosynthesis CL(18:1(11Z)/22:6(4Z,7Z,10Z,13Z,16Z,19Z)/22:5(4Z,7Z,10Z,13Z,16Z)/22:6(4Z,7Z,10Z,13Z,16Z,19Z)) (SMP0079073); Cardiolipin Biosynthesis CL(18:1(11Z)/22:6(4Z,7Z,10Z,13Z,16Z,19Z)/22:5(7Z,10Z,13Z,16Z,19Z)/18:1(11Z)) (SMP0079074); Cardiolipin Biosynthesis CL(18:1(11Z)/22:6(4Z,7Z,10Z,13Z,16Z,19Z)/22:5(7Z,10Z,13Z,16Z,19Z)/18:1(9Z)) (SMP0079075); Cardiolipin Biosynthesis CL(18:1(11Z)/22:6(4Z,7Z,10Z,13Z,16Z,19Z)/22:5(7Z,10Z,13Z,16Z,19Z)/22:5(4Z,7Z,10Z,13Z,16Z)) (SMP0079076); Cardiolipin Biosynthesis CL(18:1(11Z)/22:6(4Z,7Z,10Z,13Z,16Z,19Z)/22:5(7Z,10Z,13Z,16Z,19Z)/22:5(7Z,10Z,13Z,16Z,19Z)) (SMP0079077); Cardiolipin Biosynthesis CL(18:1(11Z)/22:6(4Z,7Z,10Z,13Z,16Z,19Z)/22:5(7Z,10Z,13Z,16Z,19Z)/22:6(4Z,7Z,10Z,13Z,16Z,19Z)) (SMP0079078); Cardiolipin Biosynthesis CL(18:1(11Z)/22:6(4Z,7Z,10Z,13Z,16Z,19Z)/22:6(4Z,7Z,10Z,13Z,16Z,19Z)/16:0) (SMP0079079); Cardiolipin Biosynthesis CL(18:1(11Z)/22:6(4Z,7Z,10Z,13Z,16Z,19Z)/22:6(4Z,7Z,10Z,13Z,16Z,19Z)/16:1(9Z)) (SMP0079080); Cardiolipin Biosynthesis CL(18:1(11Z)/22:6(4Z,7Z,10Z,13Z,16Z,19Z)/22:6(4Z,7Z,10Z,13Z,16Z,19Z)/18:0) (SMP0079081); Cardiolipin Biosynthesis CL(18:1(11Z)/22:6(4Z,7Z,10Z,13Z,16Z,19Z)/22:6(4Z,7Z,10Z,13Z,16Z,19Z)/18:1(11Z)) (SMP0079082); Cardiolipin Biosynthesis CL(18:1(11Z)/22:6(4Z,7Z,10Z,13Z,16Z,19Z)/22:6(4Z,7Z,10Z,13Z,16Z,19Z)/18:1(9Z)) (SMP0079083); Cardiolipin Biosynthesis CL(18:1(11Z)/22:6(4Z,7Z,10Z,13Z,16Z,19Z)/22:6(4Z,7Z,10Z,13Z,16Z,19Z)/18:2(9Z,12Z)) (SMP0079084); Cardiolipin Biosynthesis CL(18:1(11Z)/22:6(4Z,7Z,10Z,13Z,16Z,19Z)/22:6(4Z,7Z,10Z,13Z,16Z,19Z)/20:4(5Z,8Z,11Z,14Z)) (SMP0079085); Cardiolipin Biosynthesis CL(18:1(11Z)/22:6(4Z,7Z,10Z,13Z,16Z,19Z)/22:6(4Z,7Z,10Z,13Z,16Z,19Z)/22:5(4Z,7Z,10Z,13Z,16Z)) (SMP0079086); Cardiolipin Biosynthesis CL(18:1(11Z)/22:6(4Z,7Z,10Z,13Z,16Z,19Z)/22:6(4Z,7Z,10Z,13Z,16Z,19Z)/22:5(7Z,10Z,13Z,16Z,19Z)) (SMP0079087); Cardiolipin Biosynthesis CL(18:1(11Z)/22:6(4Z,7Z,10Z,13Z,16Z,19Z)/22:6(4Z,7Z,10Z,13Z,16Z,19Z)/22:6(4Z,7Z,10Z,13Z,16Z,19Z)) (SMP0079088); Cardiolipin Biosynthesis CL(18:1(9Z)/16:0/18:1(9Z)/16:0) (SMP0079089); Cardiolipin Biosynthesis CL(18:1(9Z)/16:0/18:1(9Z)/16:1(9Z)) (SMP0079090); Cardiolipin Biosynthesis CL(18:1(9Z)/16:0/18:1(9Z)/18:0) (SMP0079091); Cardiolipin Biosynthesis CL(18:1(9Z)/16:0/18:1(9Z)/18:1(11Z)) (SMP0079092); Cardiolipin Biosynthesis CL(18:1(9Z)/16:0/18:1(9Z)/18:1(9Z)) (SMP0079093); Cardiolipin Biosynthesis CL(18:1(9Z)/16:0/18:1(9Z)/18:2(9Z,12Z)) (SMP0079094); Cardiolipin Biosynthesis CL(18:1(9Z)/16:0/18:1(9Z)/20:4(5Z,8Z,11Z,14Z)) (SMP0079095); Cardiolipin Biosynthesis CL(18:1(9Z)/16:0/18:1(9Z)/22:5(4Z,7Z,10Z,13Z,16Z)) (SMP0079096); Cardiolipin Biosynthesis CL(18:1(9Z)/16:0/18:1(9Z)/22:5(7Z,10Z,13Z,16Z,19Z)) (SMP0079097); Cardiolipin Biosynthesis CL(18:1(9Z)/16:0/18:1(9Z)/22:6(4Z,7Z,10Z,13Z,16Z,19Z)) (SMP0079098); Cardiolipin Biosynthesis CL(18:1(9Z)/16:0/18:2(9Z,12Z)/16:0) (SMP0079099); Cardiolipin Biosynthesis CL(18:1(9Z)/16:0/18:2(9Z,12Z)/18:1(11Z)) (SMP0079100); Cardiolipin Biosynthesis CL(18:1(9Z)/16:0/18:2(9Z,12Z)/18:1(9Z)) (SMP0079101); Cardiolipin Biosynthesis CL(18:1(9Z)/16:0/18:2(9Z,12Z)/18:2(9Z,12Z)) (SMP0079102); Cardiolipin Biosynthesis CL(18:1(9Z)/16:0/20:4(5Z,8Z,11Z,14Z)/16:0) (SMP0079103); Cardiolipin Biosynthesis CL(18:1(9Z)/16:0/20:4(5Z,8Z,11Z,14Z)/18:1(11Z)) (SMP0079104); Cardiolipin Biosynthesis CL(18:1(9Z)/16:0/20:4(5Z,8Z,11Z,14Z)/18:1(9Z)) (SMP0079105); Cardiolipin Biosynthesis CL(18:1(9Z)/16:0/20:4(5Z,8Z,11Z,14Z)/20:4(5Z,8Z,11Z,14Z)) (SMP0079106); Cardiolipin Biosynthesis CL(18:1(9Z)/16:0/22:5(4Z,7Z,10Z,13Z,16Z)/16:0) (SMP0079107); Cardiolipin Biosynthesis CL(18:1(9Z)/16:0/22:5(4Z,7Z,10Z,13Z,16Z)/18:1(11Z)) (SMP0079108); Cardiolipin Biosynthesis CL(18:1(9Z)/16:0/22:5(4Z,7Z,10Z,13Z,16Z)/18:1(9Z)) (SMP0079109); Cardiolipin Biosynthesis CL(18:1(9Z)/16:0/22:5(4Z,7Z,10Z,13Z,16Z)/22:5(4Z,7Z,10Z,13Z,16Z)) (SMP0079110); Cardiolipin Biosynthesis CL(18:1(9Z)/16:0/22:5(4Z,7Z,10Z,13Z,16Z)/22:5(7Z,10Z,13Z,16Z,19Z)) (SMP0079111); Cardiolipin Biosynthesis CL(18:1(9Z)/16:0/22:5(7Z,10Z,13Z,16Z,19Z)/16:0) (SMP0079112); Cardiolipin Biosynthesis CL(18:1(9Z)/16:0/22:5(7Z,10Z,13Z,16Z,19Z)/18:1(11Z)) (SMP0079113); Cardiolipin Biosynthesis CL(18:1(9Z)/16:0/22:5(7Z,10Z,13Z,16Z,19Z)/18:1(9Z)) (SMP0079114); Cardiolipin Biosynthesis CL(18:1(9Z)/16:0/22:5(7Z,10Z,13Z,16Z,19Z)/22:5(4Z,7Z,10Z,13Z,16Z)) (SMP0079115); Cardiolipin Biosynthesis CL(18:1(9Z)/16:0/22:5(7Z,10Z,13Z,16Z,19Z)/22:5(7Z,10Z,13Z,16Z,19Z)) (SMP0079116); Cardiolipin Biosynthesis CL(18:1(9Z)/16:0/22:6(4Z,7Z,10Z,13Z,16Z,19Z)/16:0) (SMP0079117); Cardiolipin Biosynthesis CL(18:1(9Z)/16:0/22:6(4Z,7Z,10Z,13Z,16Z,19Z)/18:1(11Z)) (SMP0079118); Cardiolipin Biosynthesis CL(18:1(9Z)/16:0/22:6(4Z,7Z,10Z,13Z,16Z,19Z)/18:1(9Z)) (SMP0079119); Cardiolipin Biosynthesis CL(18:1(9Z)/16:0/22:6(4Z,7Z,10Z,13Z,16Z,19Z)/22:6(4Z,7Z,10Z,13Z,16Z,19Z)) (SMP0079120); Cardiolipin Biosynthesis CL(18:1(9Z)/16:1(9Z)/18:1(9Z)/16:1(9Z)) (SMP0079121); Cardiolipin Biosynthesis CL(18:1(9Z)/16:1(9Z)/18:1(9Z)/18:1(11Z)) (SMP0079122); Cardiolipin Biosynthesis CL(18:1(9Z)/16:1(9Z)/18:1(9Z)/18:1(9Z)) (SMP0079123); Cardiolipin Biosynthesis CL(18:1(9Z)/16:1(9Z)/18:1(9Z)/18:2(9Z,12Z)) (SMP0079124); Cardiolipin Biosynthesis CL(18:1(9Z)/16:1(9Z)/18:1(9Z)/20:4(5Z,8Z,11Z,14Z)) (SMP0079125); Cardiolipin Biosynthesis CL(18:1(9Z)/16:1(9Z)/18:1(9Z)/22:5(4Z,7Z,10Z,13Z,16Z)) (SMP0079126); Cardiolipin Biosynthesis CL(18:1(9Z)/16:1(9Z)/18:1(9Z)/22:5(7Z,10Z,13Z,16Z,19Z)) (SMP0079127); Cardiolipin Biosynthesis CL(18:1(9Z)/16:1(9Z)/18:1(9Z)/22:6(4Z,7Z,10Z,13Z,16Z,19Z)) (SMP0079128); Cardiolipin Biosynthesis CL(18:1(9Z)/16:1(9Z)/18:2(9Z,12Z)/16:1(9Z)) (SMP0079129); Cardiolipin Biosynthesis CL(18:1(9Z)/16:1(9Z)/18:2(9Z,12Z)/18:1(11Z)) (SMP0079130); Cardiolipin Biosynthesis CL(18:1(9Z)/16:1(9Z)/18:2(9Z,12Z)/18:1(9Z)) (SMP0079131); Cardiolipin Biosynthesis CL(18:1(9Z)/16:1(9Z)/18:2(9Z,12Z)/18:2(9Z,12Z)) (SMP0079132); Cardiolipin Biosynthesis CL(18:1(9Z)/16:1(9Z)/20:4(5Z,8Z,11Z,14Z)/16:1(9Z)) (SMP0079133); Cardiolipin Biosynthesis CL(18:1(9Z)/16:1(9Z)/20:4(5Z,8Z,11Z,14Z)/18:1(11Z)) (SMP0079134); Cardiolipin Biosynthesis CL(18:1(9Z)/16:1(9Z)/20:4(5Z,8Z,11Z,14Z)/18:1(9Z)) (SMP0079135); Cardiolipin Biosynthesis CL(18:1(9Z)/16:1(9Z)/20:4(5Z,8Z,11Z,14Z)/20:4(5Z,8Z,11Z,14Z)) (SMP0079136); Cardiolipin Biosynthesis CL(18:1(9Z)/16:1(9Z)/22:5(4Z,7Z,10Z,13Z,16Z)/16:1(9Z)) (SMP0079137); Cardiolipin Biosynthesis CL(18:1(9Z)/16:1(9Z)/22:5(4Z,7Z,10Z,13Z,16Z)/18:1(11Z)) (SMP0079138); Cardiolipin Biosynthesis CL(18:1(9Z)/16:1(9Z)/22:5(4Z,7Z,10Z,13Z,16Z)/18:1(9Z)) (SMP0079139); Cardiolipin Biosynthesis CL(18:1(9Z)/16:1(9Z)/22:5(4Z,7Z,10Z,13Z,16Z)/22:5(4Z,7Z,10Z,13Z,16Z)) (SMP0079140); Cardiolipin Biosynthesis CL(18:1(9Z)/16:1(9Z)/22:5(4Z,7Z,10Z,13Z,16Z)/22:5(7Z,10Z,13Z,16Z,19Z)) (SMP0079141); Cardiolipin Biosynthesis CL(18:1(9Z)/16:1(9Z)/22:5(7Z,10Z,13Z,16Z,19Z)/16:1(9Z)) (SMP0079142); Cardiolipin Biosynthesis CL(18:1(9Z)/16:1(9Z)/22:5(7Z,10Z,13Z,16Z,19Z)/18:1(11Z)) (SMP0079143); Cardiolipin Biosynthesis CL(18:1(9Z)/16:1(9Z)/22:5(7Z,10Z,13Z,16Z,19Z)/18:1(9Z)) (SMP0079144); Cardiolipin Biosynthesis CL(18:1(9Z)/16:1(9Z)/22:5(7Z,10Z,13Z,16Z,19Z)/22:5(4Z,7Z,10Z,13Z,16Z)) (SMP0079145); Cardiolipin Biosynthesis CL(18:1(9Z)/16:1(9Z)/22:5(7Z,10Z,13Z,16Z,19Z)/22:5(7Z,10Z,13Z,16Z,19Z)) (SMP0079146); Cardiolipin Biosynthesis CL(18:1(9Z)/16:1(9Z)/22:6(4Z,7Z,10Z,13Z,16Z,19Z)/16:1(9Z)) (SMP0079147); Cardiolipin Biosynthesis CL(18:1(9Z)/16:1(9Z)/22:6(4Z,7Z,10Z,13Z,16Z,19Z)/18:1(11Z)) (SMP0079148); Cardiolipin Biosynthesis CL(18:1(9Z)/16:1(9Z)/22:6(4Z,7Z,10Z,13Z,16Z,19Z)/18:1(9Z)) (SMP0079149); Cardiolipin Biosynthesis CL(18:1(9Z)/16:1(9Z)/22:6(4Z,7Z,10Z,13Z,16Z,19Z)/22:6(4Z,7Z,10Z,13Z,16Z,19Z)) (SMP0079150); Cardiolipin Biosynthesis CL(18:1(9Z)/18:0/18:1(9Z)/16:1(9Z)) (SMP0079151); Cardiolipin Biosynthesis CL(18:1(9Z)/18:0/18:1(9Z)/18:0) (SMP0079152); Cardiolipin Biosynthesis CL(18:1(9Z)/18:0/18:1(9Z)/18:1(11Z)) (SMP0079153); Cardiolipin Biosynthesis CL(18:1(9Z)/18:0/18:1(9Z)/18:1(9Z)) (SMP0079154); Cardiolipin Biosynthesis CL(18:1(9Z)/18:0/18:1(9Z)/18:2(9Z,12Z)) (SMP0079155); Cardiolipin Biosynthesis CL(18:1(9Z)/18:0/18:1(9Z)/20:4(5Z,8Z,11Z,14Z)) (SMP0079156); Cardiolipin Biosynthesis CL(18:1(9Z)/18:0/18:1(9Z)/22:5(4Z,7Z,10Z,13Z,16Z)) (SMP0079157); Cardiolipin Biosynthesis CL(18:1(9Z)/18:0/18:1(9Z)/22:5(7Z,10Z,13Z,16Z,19Z)) (SMP0079158); Cardiolipin Biosynthesis CL(18:1(9Z)/18:0/18:1(9Z)/22:6(4Z,7Z,10Z,13Z,16Z,19Z)) (SMP0079159); Cardiolipin Biosynthesis CL(18:1(9Z)/18:0/18:2(9Z,12Z)/18:0) (SMP0079160); Cardiolipin Biosynthesis CL(18:1(9Z)/18:0/18:2(9Z,12Z)/18:1(11Z)) (SMP0079161); Cardiolipin Biosynthesis CL(18:1(9Z)/18:0/18:2(9Z,12Z)/18:1(9Z)) (SMP0079162); Cardiolipin Biosynthesis CL(18:1(9Z)/18:0/18:2(9Z,12Z)/18:2(9Z,12Z)) (SMP0079163); Cardiolipin Biosynthesis CL(18:1(9Z)/18:0/20:4(5Z,8Z,11Z,14Z)/18:0) (SMP0079164); Cardiolipin Biosynthesis CL(18:1(9Z)/18:0/20:4(5Z,8Z,11Z,14Z)/18:1(11Z)) (SMP0079165); Cardiolipin Biosynthesis CL(18:1(9Z)/18:0/20:4(5Z,8Z,11Z,14Z)/18:1(9Z)) (SMP0079166); Cardiolipin Biosynthesis CL(18:1(9Z)/18:0/20:4(5Z,8Z,11Z,14Z)/20:4(5Z,8Z,11Z,14Z)) (SMP0079167); Cardiolipin Biosynthesis CL(18:1(9Z)/18:0/22:5(4Z,7Z,10Z,13Z,16Z)/18:0) (SMP0079168); Cardiolipin Biosynthesis CL(18:1(9Z)/18:0/22:5(4Z,7Z,10Z,13Z,16Z)/18:1(11Z)) (SMP0079169); Cardiolipin Biosynthesis CL(18:1(9Z)/18:0/22:5(4Z,7Z,10Z,13Z,16Z)/18:1(9Z)) (SMP0079170); Cardiolipin Biosynthesis CL(18:1(9Z)/18:0/22:5(4Z,7Z,10Z,13Z,16Z)/22:5(4Z,7Z,10Z,13Z,16Z)) (SMP0079171); Cardiolipin Biosynthesis CL(18:1(9Z)/18:0/22:5(4Z,7Z,10Z,13Z,16Z)/22:5(7Z,10Z,13Z,16Z,19Z)) (SMP0079172); Cardiolipin Biosynthesis CL(18:1(9Z)/18:0/22:5(7Z,10Z,13Z,16Z,19Z)/18:0) (SMP0079173); Cardiolipin Biosynthesis CL(18:1(9Z)/18:0/22:5(7Z,10Z,13Z,16Z,19Z)/18:1(11Z)) (SMP0079174); Cardiolipin Biosynthesis CL(18:1(9Z)/18:0/22:5(7Z,10Z,13Z,16Z,19Z)/18:1(9Z)) (SMP0079175); Cardiolipin Biosynthesis CL(18:1(9Z)/18:0/22:5(7Z,10Z,13Z,16Z,19Z)/22:5(4Z,7Z,10Z,13Z,16Z)) (SMP0079176); Cardiolipin Biosynthesis CL(18:1(9Z)/18:0/22:5(7Z,10Z,13Z,16Z,19Z)/22:5(7Z,10Z,13Z,16Z,19Z)) (SMP0079177); Cardiolipin Biosynthesis CL(18:1(9Z)/18:0/22:6(4Z,7Z,10Z,13Z,16Z,19Z)/18:0) (SMP0079178); Cardiolipin Biosynthesis CL(18:1(9Z)/18:0/22:6(4Z,7Z,10Z,13Z,16Z,19Z)/18:1(11Z)) (SMP0079179); Cardiolipin Biosynthesis CL(18:1(9Z)/18:0/22:6(4Z,7Z,10Z,13Z,16Z,19Z)/18:1(9Z)) (SMP0079180); Cardiolipin Biosynthesis CL(18:1(9Z)/18:0/22:6(4Z,7Z,10Z,13Z,16Z,19Z)/22:6(4Z,7Z,10Z,13Z,16Z,19Z)) (SMP0079181); Cardiolipin Biosynthesis CL(18:1(9Z)/18:1(11Z)/18:1(9Z)/18:1(11Z)) (SMP0079182); Cardiolipin Biosynthesis CL(18:1(9Z)/18:1(11Z)/18:1(9Z)/18:1(9Z)) (SMP0079183); Cardiolipin Biosynthesis CL(18:1(9Z)/18:1(11Z)/18:1(9Z)/18:2(9Z,12Z)) (SMP0079184); Cardiolipin Biosynthesis CL(18:1(9Z)/18:1(11Z)/18:1(9Z)/20:4(5Z,8Z,11Z,14Z)) (SMP0079185); Cardiolipin Biosynthesis CL(18:1(9Z)/18:1(11Z)/18:1(9Z)/22:5(4Z,7Z,10Z,13Z,16Z)) (SMP0079186); Cardiolipin Biosynthesis CL(18:1(9Z)/18:1(11Z)/18:1(9Z)/22:5(7Z,10Z,13Z,16Z,19Z)) (SMP0079187); Cardiolipin Biosynthesis CL(18:1(9Z)/18:1(11Z)/18:1(9Z)/22:6(4Z,7Z,10Z,13Z,16Z,19Z)) (SMP0079188); Cardiolipin Biosynthesis CL(18:1(9Z)/18:1(11Z)/18:2(9Z,12Z)/16:0) (SMP0079189); Cardiolipin Biosynthesis CL(18:1(9Z)/18:1(11Z)/18:2(9Z,12Z)/16:1(9Z)) (SMP0079190); Cardiolipin Biosynthesis CL(18:1(9Z)/18:1(11Z)/18:2(9Z,12Z)/18:0) (SMP0079191)